One subsystem of iSF_1195, a genome-scale metabolic model of Shigella flexneri 2a str. 301: 45 reactions and 22 genes.

1. 1,4-alpha-D-glucan transport via diffusion (extracellular to periplasm) irreversible, EC 2.4.1.161
   1,4-alpha-D-glucan [extracellular space] -> 1,4-alpha-D-glucan [periplasm]
   Genes: lamB

2. N-acetylneuraminate transport via diffusion (extracellular to periplasm)
   N-Acetylneuraminate [extracellular space] <-> N-Acetylneuraminate [periplasm]
   Genes: yjhA or ompF or ompC

3. Adenosine transport via diffusion (extracellular to periplasm)
   Adenosine [extracellular space] <-> Adenosine [periplasm]
   Genes: tsx

4. Adenosylcobalimin transport via ton system (extermal)
   Adenosylcobalamin [extracellular space] + H+ [periplasm] -> Adenosylcobalamin [periplasm] + H+ [cytosol]
   Genes: btuB and (tonB and exbD and exbB)

5. Aerobactin secretion (to extracellular)
   Aerobactin minus Fe3 [periplasm] + H+ [periplasm] -> Aerobactin minus Fe3 [extracellular space] + H+ [cytosol]

6. Aerobactin transport via ton system (extracellular)
   Aerobactin [extracellular space] + H+ [periplasm] -> Aerobactin [periplasm] + H+ [cytosol]

7. Cobinamide transport via ton system (extermal)
   Cobinamide [extracellular space] + H+ [periplasm] -> Cobinamide [periplasm] + H+ [cytosol]
   Genes: btuB and (tonB and exbD and exbB)

8. Cob(1)alamin transport via ton system (extermal)
   Cob(I)alamin [extracellular space] + H+ [periplasm] -> Cob(I)alamin [periplasm] + H+ [cytosol]
   Genes: btuB and (tonB and exbD and exbB)

9. Chloramphenicol transport via TolC system
   Chloramphenicol [periplasm] + H+ [periplasm] -> Chloramphenicol [extracellular space] + H+ [cytosol]
   Genes: acrA and acrD and tolC

10. Deoxycytidine transport via diffusion (extracellular to periplasm)
   Deoxycytidine [extracellular space] <-> Deoxycytidine [periplasm]
   Genes: tsx

11. Fatty acid (dodecanoate) transport via facilitated irreversible diffusion (extracellular to periplasm)
   Dodecanoate (n-C12:0) [extracellular space] -> Dodecanoate (n-C12:0) [periplasm]
   Genes: fadL

12. Copper transport out via proton antiport
   Cu+ [cytosol] + H+ [extracellular space] -> Cu+ [extracellular space] + H+ [cytosol]
   Genes: ylcB and ylcC and cusB and ybdE

13. Doxorubicin transport via TolC system
   Doxorubicin [periplasm] + H+ [periplasm] -> Doxorubicin [extracellular space] + H+ [cytosol]
   Genes: acrA and acrD and tolC

14. Deoxyuridine transport via diffusion (extracellular to periplasm)
   Deoxyuridine [extracellular space] <-> Deoxyuridine [periplasm]
   Genes: tsx

15. Ferric 2,3-dihydroxybenzoylserine transport via ton system (extracellular)
   Ferric 2,3-dihydroxybenzoylserine [extracellular space] + H+ [periplasm] -> Ferric 2,3-dihydroxybenzoylserine [periplasm] + H+ [cytosol]
   Genes: fiu and tonB and exbD and exbB

16. Fe(III)hydroxamine transport via ton system (extracellular)
   Fe(III)hydroxamate [extracellular space] + H+ [periplasm] -> Fe(III)hydroxamate [periplasm] + H+ [cytosol]
   Genes: fhuA and (tonB and exbD and exbB)

17. Ferrichrome transport via ton system (extracellular)
   Ferrichrome [extracellular space] + H+ [periplasm] -> Ferrichrome [periplasm] + H+ [cytosol]
   Genes: fhuA and (tonB and exbD and exbB)

18. Fe-enterobactin transport via ton system (extracellular)
   Fe-enterobactin [extracellular space] + H+ [periplasm] -> Fe-enterobactin [periplasm] + H+ [cytosol]
   Genes: fepA and (tonB and exbD and exbB)

19. Ferroxamine transport via ton system (extracellular)
   Generic ferrioxamine-Fe-III [extracellular space] + H+ [periplasm] -> Generic ferrioxamine-Fe-III [periplasm] + H+ [cytosol]
   Genes: fhuA and (tonB and exbD and exbB)

20. Fusidic acid transport via TolC system
   Fusidic acid [periplasm] + H+ [periplasm] -> Fusidic acid [extracellular space] + H+ [cytosol]
   Genes: acrA and acrD and tolC

21. Deoxyadenosine transport via diffusion (extracellular to periplasm)
   Deoxyadenosine [extracellular space] <-> Deoxyadenosine [periplasm]
   Genes: tsx

22. Glucose transport via diffusion (extracellular to periplasm)
   D-Glucose [extracellular space] -> D-Glucose [periplasm]
   Genes: lamB

23. Hexadecanoate transport via facilitated irreversible diffusion (extracellular to periplasm)
   Hexadecanoate (n-C16:0) [extracellular space] -> Hexadecanoate (n-C16:0) [periplasm]
   Genes: fadL

24. Hexadecenoate transport via facilitated irreversible diffusion (extracellular to periplasm)
   Hexadecenoate (n-C16:1) [extracellular space] -> Hexadecenoate (n-C16:1) [periplasm]
   Genes: fadL

25. Guanine transport via diffusion (extracellular to periplasm)
   Guanine [extracellular space] <-> Guanine [periplasm]
   Genes: tsx

26. Inosine transport via diffusion (extracellular to periplasm)
   Inosine [extracellular space] <-> Inosine [periplasm]
   Genes: tsx

27. Maltohexaose transport via diffusion (extracellular to periplasm) irreversible
   Maltohexaose [extracellular space] -> Maltohexaose [periplasm]
   Genes: lamB

28. MaltopentaoseMaltotriose transport via diffusion (extracellular to periplasm) irreversible
   Maltopentaose [extracellular space] -> Maltopentaose [periplasm]
   Genes: lamB

29. Maltotriose transport via diffusion (extracellular to periplasm) irreversible
   Maltotriose [extracellular space] -> Maltotriose [periplasm]
   Genes: lamB

30. MaltotetraoseMaltotriose transport via diffusion (extracellular to periplasm) irreversible
   Maltotetraose [extracellular space] -> Maltotetraose [periplasm]
   Genes: lamB

31. MaltoseMaltotriose transport via diffusion (extracellular to periplasm) irreversible
   Maltose [extracellular space] -> Maltose [periplasm]
   Genes: lamB

32. Octadecanoate transport via facilitated irreversible diffusion (extracellular to periplasm)
   Octadecanoate (n-C18:0) [extracellular space] -> Octadecanoate (n-C18:0) [periplasm]
   Genes: fadL

33. Octadecenoate (n-C18:1) transport via facilitated irreversible diffusion (extracellular to periplasm)
   Octadecenoate (n-C18:1) [extracellular space] -> Octadecenoate (n-C18:1) [periplasm]
   Genes: fadL

34. Protoheme transport irreversible out via diffusion (periplasm to extracellular)
   Protoheme [periplasm] -> Protoheme [extracellular space]

35. Minocycline transport via TolC system
   H+ [periplasm] + Minocycline [periplasm] -> H+ [cytosol] + Minocycline [extracellular space]
   Genes: acrA and acrD and tolC

36. Myo-inositol phosphate transport via diffusion (extracellular to periplasm)
   Myo-Inositol hexakisphosphate [extracellular space] -> Myo-Inositol hexakisphosphate [periplasm]

37. Tetradecanoate transport via facilitated irreversible diffusion (extracellular to periplasm)
   Tetradecanoate (n-C14:0) [extracellular space] -> Tetradecanoate (n-C14:0) [periplasm]
   Genes: fadL

38. Tetradecenoate transport via facilitated irreversible diffusion (extracellular to periplasm)
   Tetradecenoate (n-C14:1) [extracellular space] -> Tetradecenoate (n-C14:1) [periplasm]
   Genes: fadL

39. Tetracycline transport via TolC system
   H+ [periplasm] + Tetracycline [periplasm] -> H+ [cytosol] + Tetracycline [extracellular space]
   Genes: acrA and acrD and tolC

40. Uridine transport via diffusion (extracellular to periplasm)
   Uridine [extracellular space] <-> Uridine [periplasm]
   Genes: tsx

41. 4-hydroxyphenylacetate transport via diffusion (extracellular to periplasm)
   4-Hydroxyphenylacetate [extracellular space] <-> 4-Hydroxyphenylacetate [periplasm]
   Genes: phoE or ompF or ompN or ompC

42. Novobiocin transport via diffusion (extracellular to periplasm)
   Novobiocin [extracellular space] <-> Novobiocin [periplasm]
   Genes: none (spontaneous)

43. Novobiocin transport via TolC system
   H+ [periplasm] + Novobiocin [periplasm] -> H+ [cytosol] + Novobiocin [extracellular space]
   Genes: acrA and acrD and tolC

44. Rifampin transport via diffusion (extracellular to periplasm)
   Rifampin [extracellular space] <-> Rifampin [periplasm]
   Genes: none (spontaneous)

45. Rifampin transport via TolC system
   H+ [periplasm] + Rifampin [periplasm] -> H+ [cytosol] + Rifampin [extracellular space]
   Genes: acrA and acrD and tolC

Subsystem: Transport, Outer Membrane